Reaction: 2-Aminobenzoyl-VEQIK (MNXM165851) + ENK-3-nitrotyrosine (MNXM167683) = 2-Aminobenzoyl-VEQIKENK-3-nitrotyrosine (MNXM165852) + H2O (WATER)
Not balanced or not checked.

The same reaction in each source database:
- SABIO-RK: H2O + 2-Aminobenzoyl-VEQIKENK-3-nitrotyrosine = 2-Aminobenzoyl-VEQIK + ENK-3-nitrotyrosine

Names: streptopain
EC numbers: 3.4.22.10 (streptopain)
Source identifiers: SABIO-RK 10891
MetaNetX MNXR130128
